Proposed mechanism of the protective effect of propofol against TNF-Alpha-induced MMP-9 expression in hCMEC/D3 cells
Propofol attenuates TNF-α-induced MMP-9 expression in human cerebral microvascular endothelial cells by inhibiting Ca2+/CAMK II/ERK/NF-κB signaling pathway. Xiao-wei Ding, et al. Acta Pharmacol Sin. 2019 Oct;40(10):1303-1313. PMC6786358, F9

The proposed mechanism of the protective effect of propofol against TNF-α-induced MMP-9 expression in hCMEC/D3 cells

Text mining of the figure suggests these Homo sapiens genes: CD247, CD3D, CD3E, CD3G, MED27, EDAR, EDARADD, TNF, CAMK4, CAMK2G, CAMK1, CAMK1D, CAMK1G, CAMK2A, CAMK2B, CAMK2D, EPHB2, MAPK1, MAPK3, MMP9, COL6A1, COL6A2, COL6A3, COL6A5, COL6A6, COL7A1, COL8A1, COL8A2, COL9A1, COL9A2, COL9A3, COL10A1, COL11A1, COL11A2, COL12A1, COL13A1, COL14A1, COL15A1, COL16A1, COL17A1, COL18A1, COL19A1, COL20A1, COL21A1, COL22A1, COL23A1, COL24A1, COL25A1, COL26A1, COL27A1, COL28A1, COL1A1, COL1A2, COL4A1, COL4A2, COL4A3, COL4A4, COL4A5, COL4A6, COL5A1, COL5A2, COL5A3
